C1c-C5a:*-*:C1b+C5a+O1a-C1b+C1c+O5a; C5a-C1c:*-*:C1b+C1c+O5a-C1b+C5a+O1a
KEGG reaction class RC03417 (atom-type changes at the reaction centre, the different atoms and the matched atoms)

Substrate-product pairs:
Erythrulose 1-phosphate / D-Erythrulose 4-phosphate

Reactions:
Erythrulose 1-phosphate <=> D-Erythrulose 4-phosphate (R11332)

Orthologs:
L-erythrulose 1-phosphate isomerase [EC:5.3.1.33] (K21910)
